Pyruvate dehydrogenase complex
Organism: Escherichia coli K-12
Complex Portal accession: CPX-3943
Also called: PDH complex; dihydrolipoyl dehydrogenase complex; PDHC
Assembly: Hetero 60-mer

Converts pyruvate to acetyl-CoA and CO2, thus providing a metabolic connection between glycolysis, whose end product is pyruvate, and the tricarboxylic acid cycle, which starts with acetyl-CoA. It contains multiple copies of three enzymatic components, that are encoded by a single operon: pyruvate dehydrogenase (E1), dihydrolipoamide acetyltransferase (E2) and lipoamide dehydrogenase (E3). In anaerobic Escherichia coli, the complex is normally inactive due to inhibition of ldpA by NADH. During aerobic growth, the NADH generated in glycolysis is oxidized and the complex becomes active.

Properties: Assembled symmetrically around a 24-polypeptide structural core with octahedral symmetry built mainly from catalytic domains in the aceF components, with the peripheral aceE and lpdA components displaced and separated from the core by large distances but tethered to it by flexible linkers non-covalently bound to them.

Gene Ontology: pyruvate dehydrogenase (acetyl-transferring) activity (GO:0004739); dihydrolipoyl dehydrogenase activity (GO:0004148); dihydrolipoyllysine-residue acetyltransferase activity (GO:0004742); pyruvate catabolic process (GO:0042867); pyruvate dehydrogenase complex (GO:0045254)

Components:
1. magnesium(2+) (CHEBI:18420)
2. FAD(3-) (CHEBI:57692), 12 copies
3. thiamine(1+) diphosphate(3-) (CHEBI:58937)
4. (R)-lipoate (CHEBI:83088)
5. aceF (Dihydrolipoyllysine-residue acetyltransferase component of pyruvate dehydrogenase complex, UniProt P06959), 24 copies
6. lpdA (Dihydrolipoyl dehydrogenase, UniProt P0A9P0), 12 copies
7. aceE (Pyruvate dehydrogenase E1 component, UniProt P0AFG8), 24 copies

EC: 1.2.4.1, 1.8.1.4, 2.3.1.12
Evidence: biological system reconstruction evidence based on inference from background scientific knowledge used in manual assertion (ECO:0005547)
References: PMID 3903169